appl2 (ZFIN:ZDB-GENE-081016-2)
Organism: Danio rerio
Type: Gene Ontology causal activity model

Annotated activities:
- appl2 has protein binding [physical interaction: PMID 18455989]
Other statements:
- appl2 (located in endosome) [genetic interaction: PMID 18455989]